A biochemical reaction

## Equation
ATP + L-Histidine + tRNA(His) <=> AMP + Diphosphate + L-Histidyl-tRNA(His)

## Compounds
  ATP (C00002, C10H16N5O13P3)
  Diphosphate (C00013, H4P2O7)
  AMP (C00020, C10H14N5O7P)
  L-Histidine (C00135, C6H9N3O2)
  tRNA(His) (C01643)
  L-Histidyl-tRNA(His) (C02988, C16H24N3O11PR2(C5H8O6PR)n)

## Substrate-product pairs
  tRNA(His) / L-Histidyl-tRNA(His) (RC00055)
  L-Histidine / L-Histidyl-tRNA(His) (RC00523)

## Pathways
  Aminoacyl-tRNA biosynthesis (map00970)

Name of this reaction: L-histidine:tRNA(His) ligase (AMP-forming)
KEGG reaction R03655

## Enzymes
  histidine---tRNA ligase (EC 6.1.1.21)

## Orthologs
  histidyl-tRNA synthetase (HARS, hisS, K01892): human HARS2, HARS1; budding yeast HTS1; Arabidopsis AT3G02760, HRS1, AT5G03406; E. coli hisS

## Cross-references
  RHEA: 17316
